Organism: Homo sapiens
EC: 2.1.1.183
Specific function: Specifically dimethylates two adjacent adenosines in the loop of a conserved hairpin near the 3'-end of 18S rRNA in the 40S particle (By similarity).

## Reactions
S-Adenosylmethionine + adenine(1779)/adenine(1780) in 18S rRNA = S-Adenosylhomocysteine + N(6)-dimethyladenine(1779)/N(6)-dimethyladenine(1780) in 18S rRNA (experimental data)

## Associated metabolites
S-Adenosylmethionine; S-Adenosylhomocysteine

## Gene Ontology
Biological process: rRNA methylation
Cellular component: nucleolus
Molecular function: RNA binding; rRNA (adenine-N6,N6-)-dimethyltransferase activity; 18S rRNA (adenine(1779)-N(6)/adenine(1780)-N(6))-dimethyltransferase activity

Protein: Probable dimethyladenosine transferase (gene DIMT1, UniProt Q9UNQ2, HMDBP11708, locus 5q12.1); also called DIM1 dimethyladenosine transferase 1 homolog, DIM1 dimethyladenosine transferase 1-like, Probable 18S rRNA (adenine(1779)-N(6)/adenine(1780)-N(6))-dimethyltransferase, Probable 18S rRNA dimethylase, Probable S-adenosylmethionine-6-N',N'-adenosyl(rRNA) dimethyltransferase